1-deoxy-D-xylulose 5-phosphate biosynthesis in Psychromonas ingrahamii (strain DSM 17664 / CCUG 51855 / 37)

Class: Metabolic intermediate biosynthesis

Sub-pathway: 1-deoxy-D-xylulose 5-phosphate from D-glyceraldehyde 3-phosphate and pyruvate
Step 1 of 1: 1-deoxy-D-xylulose-5-phosphate synthase, gene dxs (Ping_2240), UniProt A1SWW6, EC 2.2.1.7
  D-glyceraldehyde 3-phosphate + pyruvate + H(+) = 1-deoxy-D-xylulose 5-phosphate + CO2 [RHEA:12605]
  Cofactors: Mg(2+), thiamine diphosphate
  Evidence for the pathway: by sequence model
